UBE2J2
Type: protein
Organism: Homo sapiens
Identifier: Q8N2K1
Protein name: Ubiquitin-conjugating enzyme E2 J2

Curated causal relations that act on it:
1. Ub:E1 (UBA1 substrate) (complex: UBA1, Ubiquitin) up-regulates the activity of UBE2J2 by ubiquitination.
  Evidence (PMID 34199813; Homo sapiens): The ubiquitination process is mediated sequentially by three classes of enzymes consisting of a Ub-activating enzyme E1, a Ub-conjugating enzyme E2, and a Ub ligase E3. Ub is first activated by E1 in an adenosine 5′-triphosphate (ATP)-dependent manner t
2. Ub:E1 (UBA6 substrate) (complex: UBA6, Ubiquitin) up-regulates the activity of UBE2J2 by ubiquitination.
  Evidence (PMID 34199813; Homo sapiens): The ubiquitination process is mediated sequentially by three classes of enzymes consisting of a Ub-activating enzyme E1, a Ub-conjugating enzyme E2, and a Ub ligase E3. Ub is first activated by E1 in an adenosine 5′-triphosphate (ATP)-dependent manner t